lpar1, lysophosphatidic acid receptor 1 (Danio rerio)

Lipid-related gene in the LIPID MAPS Proteome Database (LMP011625). Gene ID 368461. UniProt Q6DHQ8.

Synonyms: edg2; zgc:92157; si:dz46m7.1; si:dz22b13.1
GO function: lysophosphatidic acid receptor activity (IEA)
GO component: integral component of membrane (IEA)
Domains: G protein-coupled receptor, rhodopsin-like; GPCR, rhodopsin-like, 7TM; Lysophosphatidic acid receptor; Lysophosphatidic acid receptor EDG-2